Reaction: (Z)-but-2-enal (MNXM1364432) + NADP(+) (MNXM5) + H2O (WATER) = butanoate (MNXM458) + NADPH (MNXM738702)
Not balanced or not checked.

The same reaction in each source database:
- ModelSEED: H2O + NADP + (Z)-but-2-enal = NADPH + Butyrate

Names: aldehyde dehydrogenase [NAD(P)+]; ALDEHYDE-DEHYDROGENASE-NADORNOP+-RXN.c.metaexp.BUTYRIC_ACID_CPD-7600_NADP_NADPH; ALDH; aldehyde:NAD(P)+ oxidoreductase; aldehyde dehydrogenase [NAD(P)(+)]
EC numbers: 1.2.1.5 (aldehyde dehydrogenase [NAD(P)(+)])
Source identifiers: ModelSEED rxn36394
MetaNetX MNXR181711
